a peptidoglycan tetramer with L,D cross-links (L-lys-D-Asn-L-Lys) (cpd23344) in ModelSEED biochemistry

formula C218H356N41O84P2R3, charge -2, mass 4584.0; SMILES *O[C@@H]1O[C@H](CO)[C@@H](O[C@@H]2O[C@H](CO)[C@@H](O[C@@H]3O[C@H](CO)[C@@H](O[C@@H]4O[C@H](CO)[C@@H](O*)[C@H](O)[C@H]4NC(C)=O)[C@H](O[C@H](C)C(=O)N[C@@H](C)C(=O)N[C@H](CCC(=O)N[C@@H](CCCCNC(=O)C[C@@H]([NH3+])C(N)=O)C(=O)N[C@H](C)C(=O)N[C@H](C)C(=O)[O-])C(N)=O)[C@H]3NC(C)=O)[C@H](O)[C@H]2NC(C)=O)[C@H](O[C@H](C)C(=O)N[C@@H](C)C(=O)N[C@H](CCC(=O)N[C@@H](CCCCNC(=O)C[C@@H](N)C(=O)NC(=O)[C@H](CCCCNC(=O)C[C@@H]([NH3+])C(N)=O)NC(=O)CC[C@@H](NC(=O)[C@H](C)NC(=O)[C@@H](C)O[C@@H]2[C@@H](NC(C)=O)[C@H](O[C@H]3[C@H](O)[C@@H](NC(C)=O)[C@H](O[C@H]4[C@H](O[C@H](C)C(=O)N[C@@H](C)C(=O)N[C@H](CCC(=O)N[C@@H](CCCCNC(=O)C[C@@H]([NH3+])C(N)=O)C(=O)N[C@H](C)C(=O)N[C@H](C)C(=O)[O-])C(N)=O)[C@@H](NC(C)=O)[C@@H](OP(=O)([O-])OP(=O)([O-])OC/C=C(/C)CC/C=C(/C)CC/C=C(/C)CC/C=C(/C)CC/C=C(/C)CC/C=C(/C)CC/C=C(/C)CC/C=C(/C)CC/C=C(\C)CC/C=C(\C)CCC=C(C)C)O[C@@H]4CO)O[C@@H]3CO)O[C@H](CO)[C@H]2O[C@@H]2O[C@H](CO)[C@@H](O*)[C@H](O)[C@H]2NC(C)=O)C(N)=O)C(=O)N[C@H](C)C(=O)[O-])C(N)=O)[C@H]1NC(C)=O

Synonyms: a peptidoglycan tetramer with an L,D cross-link (Enterococcus faecium)

MetaCyc CPD-12309

Formed in:
- 3 H2O + 2 a peptidoglycan dimer (tetrapeptide) <=> 4 D-Alanine + Bactoprenyl diphosphate + a peptidoglycan tetramer with L,D cross-links (L-lys-D-Asn-L-Lys) (rxn21660, EC 3.4.16.-)
- 2 a peptidoglycan dimer (tetrapeptide) <=> D-Alanine + a peptidoglycan tetramer with L,D cross-links (L-lys-D-Asn-L-Lys) (rxn47036)
- a peptidoglycan internal segment (E. faecium, tetrapeptide) + a nascent peptidoglycan (E. faecium, tetrapeptide) <=> D-Alanine + a peptidoglycan tetramer with L,D cross-links (L-lys-D-Asn-L-Lys) (rxn59370)